A KEGG ortholog group

## Reactions catalysed
2-Amino-2-deoxyisochorismate + H2O <=> (5S,6S)-6-Amino-5-hydroxycyclohexa-1,3-diene-1-carboxylate + Pyruvate (R11463)

## Pathways
Phenazine biosynthesis (map00405)
Metabolic pathways (map01100)
Biosynthesis of secondary metabolites (map01110)
Quorum sensing (map02024)

## Modules
Pyocyanine biosynthesis, chorismate => pyocyanine (M00835)

## Functional classification
Enzymes > 3. Hydrolases > 3.3  Acting on ether bonds > 3.3.2  Ether hydrolases > 3.3.2.15  this ortholog

The ortholog described above: trans-2,3-dihydro-3-hydroxyanthranilic acid synthase
KEGG ortholog K20261
Symbol: phzD
EC: 3.3.2.15

## Genes in model organisms
Pseudomonas aeruginosa PAO1: phzD2, phzD1

## Cross-references
COG: COG1535

## References
Mavrodi DV et al. Functional analysis of genes for biosynthesis of pyocyanin and phenazine-1-carboxamide from Pseudomonas aeruginosa PAO1. J Bacteriol 183:6454-65 (2001) doi:10.1128/JB.183.21.6454-6465.2001
Pierson LS 3rd et al. Molecular analysis of genes encoding phenazine biosynthesis in the biological control bacterium. Pseudomonas aureofaciens 30-84. FEMS Microbiol Lett 134:299-307 (1995) PMID:8586283
